MNXR144036: UDP-glucose:4-aminobenzoate acylglucosyltransferase

Reaction: UDP + 1-O-(4-aminobenzoyl)-beta-D-glucose = UDP-alpha-D-glucose + 4-aminobenzoate
Mass and charge balanced.

The same reaction in each source database:
- MetaCyc RXN-6142 (UDP-glucose:4-aminobenzoate acylglucosyltransferase): UDP-alpha-D-glucose + 4-aminobenzoate => p-aminobenzoate-beta-D-glucopyranosyl ester + UDP
- ModelSEED rxn24130 (UDP-glucose:4-aminobenzoate acylglucosyltransferase; RXN-6142.c): H+ + ABEE + UDP-GLUCOSE = UDP + p-PAPA-Glc
- ModelSEED rxn24131 (UDP-glucose:4-aminobenzoate acylglucosyltransferase; RXN-6142.c.metaexp.CPD-12575): UDP-glucose + H+ + ABEE = UDP + p-PAPA-Glc
